Moyamoya disease
KEGG disease H01396
Category: Cardiovascular disease

Moyamoya disease is a rare cerebrovascular disease characterized by a progressive stenosis or occlusion of the terminal portion of the internal carotid artery. This disease is associated with the compensatory development of abnormally thin and fragile collateral vessels at the base of the brain.

## Genes
- (MYMY2) RNF213 (ring finger protein 213)
- (MYMY5) ACTA2 (actin alpha 2, smooth muscle)
- (MYMY6) GUCY1A3 (guanylate cyclase 1 soluble subunit alpha 1)
- (MYMY7) ANO1 (anoctamin 1)

## Pathways
- Vascular smooth muscle contraction (hsa04270)

## Classification
- Human diseases in ICD-11 classification > 08 Diseases of the nervous system > Cerebrovascular diseases > 8B22  Certain specified cerebrovascular diseases

## Comment
- The homozygous c.14576G>A variant in RNF213 could be a good DNA biomarker for predicting the severe type of Moyamoya Disease.

## Cross-references
- ICD-11: 8B22.B
- MeSH: D009072
- OMIM: 252350 607151 614042 615750 620687

## References
- Komiyama M. Moyamoya Disease is a Progressive Occlusive Arteriopathy of the Primitive Internal Carotid Artery. Interv Neuroradiol 9:39-45 (2003) doi:10.1177/159101990300900105
- Kamada F et al. A genome-wide association study identifies RNF213 as the first Moyamoya disease gene. J Hum Genet 56:34-40 (2011) PMID:21048783 [MYMY2]
- Guo DC et al. Mutations in smooth muscle alpha-actin (ACTA2) cause coronary artery disease, stroke, and Moyamoya disease, along with thoracic aortic disease. Am J Hum Genet 84:617-27 (2009) PMID:19409525 [MYMY5]
- Herve D et al. Loss of alpha1beta1 soluble guanylate cyclase, the major nitric oxide receptor, leads to moyamoya and achalasia. Am J Hum Genet 94:385-94 (2014) PMID:24581742 [MYMY6]
- Pinard A et al. Rare variants in ANO1, encoding a calcium-activated chloride channel, predispose to moyamoya disease. Brain 146:3616-3623 (2023) PMID:37253099 [MYMY7]
